Relations of Homo sapiens MIR6886 in Comparative Toxicogenomics Database, through Pathway Commons

MIR6886 is affected by decabromodiphenyl ether [PMID 34166751]; sodium arsenite [PMID 34032870].